CLP1 (CLP1, cleavage and polyadenylation factor I subunit, homolog (S. cerevisiae))
Signalling relations curated in SPIKE. Organism: Homo sapiens.

Member of: CF II (complex)
Upstream: ATR regulates (effect not stated) CLP1 by phosphorylation. Stokes et al (Comb Lab) [Stokes 2007, PMID 18077418]
Interacts with: EXOC1 (Y2H) [PMID 17043677]